Bellendine
KEGG compound C10846

Properties
Formula: C12H15NO2
Exact mass: 205.1103
Mol weight: 205.25

Classification
Phytochemical compounds > Alkaloids > Alkaloids derived from ornithine > Tropane alkaloids

Cross-references
CAS: 32152-73-1
PubChem: 13029
ChEBI: 3007
KNApSAcK: C00002279
J-GLOBAL: J21.170B
